Organism: Mus musculus
Source: MouseCyc (gene list; steps from MetaCyc)

Steps:
1. phosphate + thymidine <=> 2-deoxy-α-D-ribose 1-phosphate + thymine (EC 2.4.2.2, 2.4.2.4)
2. H+ + H2O + 2'-deoxycytidine => 2'-deoxyuridine + ammonium (EC 3.5.4.5)
3. 2'-deoxyuridine + phosphate => 2-deoxy-α-D-ribose 1-phosphate + uracil (EC 2.4.2.3, 2.4.2.2)
   follows step 1
4. 2-deoxy-α-D-ribose 1-phosphate => 2-deoxy-D-ribose 5-phosphate (EC 5.4.2.7)
5. 2-deoxy-D-ribose 5-phosphate => D-glyceraldehyde 3-phosphate + acetaldehyde (EC 4.1.2.4)
6. acetaldehyde + coenzyme A + NAD+ <=> acetyl-CoA + NADH + H+ (EC 1.2.1.10)

Genes (5): Cda, Aicda, Apobec1, Tymp, Dera

The pathway described above is: pyrimidine deoxyribonucleosides degradation

Identifier: PWY0-1298
Pathway class: Pyrimidine Nucleotide Degradation
Sub-pathways: 2-deoxy-α-D-ribose 1-phosphate degradation; pyrimidine deoxyribonucleosides degradation
Linked pathways: thymine -> thymine degradation; uracil -> uracil degradation I (reductive)
Expected taxonomic range: Bacteria
